Regulon: T-box(Asn) regulon
Species: Clostridium bartlettii DSM 16795
Database: RegPrecise 3
Biological process: Amino acid metabolism
Effector: Asn-tRNA
Regulator family: RF00230
Regulog: T-box(Asn) - Clostridiaceae
Regulator type: RNA regulatory element
Size: 6 genes in 3 operons
Method: comparative genomics reconstruction; positions are relative to the first gene's start codon

Regulated operons:
- asnA. Element: TAAAAGCAATGAAGG... at -301 (score 105). Genes: asnA (CLOBAR_00503): Aspartate--ammonia ligase (EC 6.3.1.1).
- aspS2-gatC-gatA-gatB. Element: AAAATGCAATGAAAA... at -309 (score 95.8). Genes: aspS2 (CLOBAR_01754): Aspartyl-tRNA synthetase (EC 6.1.1.12); gatC (CLOBAR_01755): Aspartyl-tRNA(Asn) amidotransferase subunit C (EC 6.3.5.6) @ Glutamyl-tRNA(Gln) amidotransferase subunit C (EC 6.3.5.7); gatA (CLOBAR_01756): Aspartyl-tRNA(Asn) amidotransferase subunit A (EC 6.3.5.6) @ Glutamyl-tRNA(Gln) amidotransferase subunit A (EC 6.3.5.7); gatB (CLOBAR_01757): Aspartyl-tRNA(Asn) amidotransferase subunit B (EC 6.3.5.6) @ Glutamyl-tRNA(Gln) amidotransferase subunit B (EC 6.3.5.7).
- asnS. Element: AACAAAGACTATGAA... at -387 (score 96.4). Genes: asnS (CLOBAR_02614): Asparaginyl-tRNA synthetase (EC 6.1.1.22).
